Pathway figure: Reactive Oxygen Species Induced Pathways in Heart Failure Pathogenesis and Potential Therapeutic Strategies
Paper: Reactive Oxygen Species Induced Pathways in Heart Failure Pathogenesis and Potential Therapeutic Strategies. Aušra Mongirdienė, et al. Biomedicines. 2022 Mar;10(3):602. PMC8945343, F5
Candidate Homo sapiens genes, from OCR of the figure and alias matching: TXNIP, PGC, NPS
Candidate Mus musculus genes, from OCR of the figure and alias matching: bh, H20, Txnip, Pgc, Nps

Caption: NO–cGMP-PKG pathway in HFpEF development (created with BioRender.com on 9 February 2022). NO, produced in endothelium by eNOS in normal conditions, protects fibroblasts and cardiomyocytes from harmful proliferation. BH4 (hydrobiopterin-4) is required for eNOS action. NO acts via stimulation of cardiac sGC receptors (leading to cGMP synthesis). cGMP regulates phosphodiesterases (PDEs) and cGMP-dependent protein kinases (PKG). NO inhibits TXNIP, resulting in inhibition of apoptosis, however ROS inhibit this action. Oxidative stress shifts sGC towards an oxidized heme-free form which is unresponsive to endogenous and exogenous NO. Titin hypophosphorylation leads to hypertrophy of cardiomyocytes. Increased peroxynitrite concentrations, together with scarce NO availability, induce fibroblast proliferation. Due to uncoupled eNOS, superoxide production increases. In turn, low levels of NO react with superoxide to generate peroxynitrite. Peroxynitrite: (1) oxidizes BH4 to BH2 (BH2 inhibits eNOS), and (2) oxidizes Fe2+ to Fe3+ (Fe3+ inhibits cGMP production from GTP). Therefore, cGMP cannot activate PKG to phosphorylate titin, whereas titin phosphate prevents cardiomyocyte hypertrophy. For this reason, eNOS inhibition results in both fibroblast and cardiomyocyte proliferation. Neprylisin catalyzes NPs degradation, and PDE9 inhibits NPs. NPs acts through receptors in cardiomyocytes to modulate proliferation of cardiomyocytes. NO—nitric oxide, eNOS—endothelial nitric oxide synthase, BH4—dihydrobiopterin-4, NPs—natriuretic peptide, PKG—protein kinase G, a—activated, sGC—soluble guanylyl cyclase, pGC—particulate guanylyl cyclase, PDE-GMP—regulated phosphodiesterase, ROS—reactive oxygen species, titin-P—phosphorylated titin, GTP—guanosine triphosphate, TXNIP—thioredoxin-interacting protein.
